Compound: Thienodolin
KEGG compound C09245

[Properties]
Formula: C11H7ClN2OS
Exact mass: 249.9968
Mol weight: 250.7041

[Cross-references]
CAS: 149127-27-5
PubChem: 11436
ChEBI: 9543
KNApSAcK: C00001775
NIKKAJI: J532.659A
